SynGO synapse annotation of Cacna1h
Organism: Mus musculus
Type: Gene Ontology causal activity model
Rationale: Used antibodies to CaV3.2 to examine the localization of CaV3 in wild-type entorhinal cortex. The antibody to Cav3 was visualized by a silver-intensified immunogold reaction. CaV3.2 immunogold particles were present on asymmetrical synaptic terminals (Fig. 6a) in sections obtained from three wild-type mice. No CaV3.2 signal was identified on sections obtained from three CaV3.2-/- mice under either electron (Fig. 6a) or light microscopy (Supplementary Fig. 9).. Experimental description: Entorhinal-hippocampal slices were obtained from 8-9-week-old CaV3.2-/- and wild-type mice. Post antibody labeling, fixation and embedding, regions of interest were cut as 70-90-nm-thick sections using an ultramicrotome.

Annotated activities:
1. activity of Cacna1h [electron microscopy, immunodetection assay: PMID 21358644]
   occurs in: presynaptic active zone membrane (part of glutamatergic synapse (part of cerebral cortex)) [PMID 21358644]

Gene products: Cacna1h